Data on one enzyme class from the literature (BRENDA) (part 6 of 8)
Natural substrates and products in Geobacillus sp. MAS1: L-aspartate + 2-oxoglutarate <=> oxaloacetate + L-glutamate [Gharib 2020]
Substrates and products in Geobacillus sp. MAS1: L-aspartate + 2-oxoglutarate <=> oxaloacetate + L-glutamate (100% activity) [Gharib 2020]; L-proline + 2-oxoglutarate -> ? (16% activity compared to L-aspartate) [Gharib 2020]; L-tyrosine + 2-oxoglutarate -> ? (27% activity compared to L-aspartate) [Gharib 2020]
Cofactors in Geobacillus sp. MAS1: pyridoxal 5'-phosphate [Gharib 2020]
Metals and ions in Geobacillus sp. MAS1: the enzyme is independent from metal ions [Gharib 2020]
Inhibitors (-) in Geobacillus sp. MAS1: the enzyme is not influenced by EDTA [Gharib 2020]
KM in Geobacillus sp. MAS1: 1.5 mM for L-aspartate (at pH 8.0 and 60°C) [Gharib 2020]; 2.5 mM for 2-oxoglutarate (using L-aspartate as a cosubstrate, at pH 8.0 and 60°C) [Gharib 2020]
kcat in Geobacillus sp. MAS1: 36.83 s-1 for 2-oxoglutarate (using L-aspartate as a cosubstrate, at pH 8.0 and 60°C) [Gharib 2020]; 4170 s-1 for L-aspartate (at pH 8.0 and 60°C) [Gharib 2020]
Specific activity in Geobacillus sp. MAS1: 11 µmol/min/mg (crude extract, at pH 8.0 and 60°C) [Gharib 2020]; 104 µmol/min/mg (after 9.5fold purification, at pH 8.0 and 60°C) [Gharib 2020]
Subunits in Geobacillus sp. MAS1: homodimer (2 * 42295, MALDI-TOF mass spectrometry) [Gharib 2020]; homodimer (2 * 42562, calculated from amino acid sequence) [Gharib 2020]
Molecular weight in Geobacillus sp. MAS1: 80000 Da (gel filtration) [Gharib 2020]
pH optimum in Geobacillus sp. MAS1: 7 [Gharib 2020]
pH range in Geobacillus sp. MAS1: 6-8.5 (more than 50% activity at pH 6.0-8.5) [Gharib 2020]
Temperature optimum in Geobacillus sp. MAS1: 65 °C [Gharib 2020]
Temperature range in Geobacillus sp. MAS1: 50-75 °C (more than 60% activity between 50 and 75°C) [Gharib 2020]
pI in Geobacillus sp. MAS1: 5.5 (calculated from amino acid sequence) [Gharib 2020]
Thermal stability in Geobacillus sp. MAS1: 65-75 °C (there is no significant change in activity after 16 h incubation at 65°C. At 75°C the stability is reduced drastically and the half-life of the enzyme is reduced to 15 min) [Gharib 2020]
Cloning in Geobacillus sp. MAS1: expressed in Escherichia coli BL21 CodonPlus (DE3)-RIL cells [Gharib 2020]
Purification in Geobacillus sp. MAS1: HiTrap QFF column chromatography, HiTrap SPFF column chromatography and Superdex 200X gel filtration [Gharib 2020]
Natural substrates and products in Methanococcus aeolicus: L-aspartate + 2-oxoglutarate -> oxaloacetate + L-glutamate [Xing 1974]
Substrates and products in Methanococcus aeolicus: L-alanine + 2-oxoglutarate -> pyruvate + L-glutamate (0.7% of the activity with L-aspartate) [Xing 1974]; L-phenylalanine + 2-oxoglutarate -> 2-oxo-3-phenylpropionic acid + L-glutamate (0.07% of the activity with L-aspartate) [Xing 1974]; L-tryptophan + 2-oxoglutarate -> 3-indole-2-oxopropionic acid + L-glutamate (0.08% of the activity with aspartate) [Xing 1974]; L-tryptophan + 2-oxoglutarate -> 3-indole-2-oxopropionic acid + L-glutamate (0.08% of the activity with L-aspartate) [Xing 1974]; L-tyrosine + 2-oxoglutarate -> 3-(4-hydroxyphenyl)-2-oxopropionic acid + L-glutamate (0.04% of the activity with aspartate; product: i.e. 4-hydroxyphenylpyruvate) [Xing 1974]; L-tyrosine + 2-oxoglutarate -> 3-(4-hydroxyphenyl)-2-oxopropionic acid + L-glutamate (0.04% of the activity with L-aspartate) [Xing 1974]
Inhibitors (-) in Methanococcus aeolicus: 2-oxoglutarate (in cell extracts, alanine activity is inhibited by 50% by about 2.5 mM 2-oxoglutarate, while the aspartate activity is unaffected at this concentration. The highly purified enzyme is also inhibited by 2-oxoglutarate, but the extent of inhibition is slightly more than that in extracts. Thus, alanine activity is completely inhibited by 10 mM 2-oxoglutarate, and 36% of the aspartate activity is inhibited) [Xing 1974]; L-aspartate (inhibits tyrosine transamination) [Xing 1974]; L-cysteine (10 mM, 30% inactivation) [Xing 1974]; L-histidine (inhibition is relieved by high concentrations of substrates) [Xing 1974]; the activities with 2 mM aspartate or alanine are not inhibited by 10 mM isoleucine, phenylalanine, arginine, asparagine, glutamine, glycine, lysine, methionine, proline, serine, and threonine [Xing 1974]
KM in Methanococcus aeolicus: 0.2 mM for 2-oxoglutarate (pH 7.5, 37°C) [Xing 1974]; 0.5 mM for 2-oxoglutarate (pH 7.5, 37°C) [Xing 1974]; 3.5 mM for L-alanine (pH 7.5, 37°C) [Xing 1974]; 3.7 mM for L-aspartate (pH 7.5, 37°C) [Xing 1974]
Specific activity in Methanococcus aeolicus: 0.3 µmol/min/mg (pH 7.5, 37°C, enzyme in crude extract) [Xing 1974]; 25.3 µmol/min/mg (pH 7.5, 37°C, partiall purified enzyme) [Xing 1974]
Molecular weight in Methanococcus aeolicus: 162000 Da (gel filtration) [Xing 1974]
pH optimum in Methanococcus aeolicus: 7.5 (assay at) [Xing 1974]
Temperature optimum in Methanococcus aeolicus: 37 °C (assay at) [Xing 1974]
pI in Methanococcus aeolicus: 4.4 (isoelectric focusing) [Xing 1974]
Purification in Methanococcus aeolicus: partial [Xing 1974]
Natural substrates and products in Haloferax mediterranei: L-aspartate + 2-oxoglutarate -> oxaloacetate + L-glutamate [Muriana 1994, Muriana 1991]
Cofactors in Haloferax mediterranei: pyridoxal 5'-phosphate (2 mol of pyridoxal phosphate per mol of enzyme) [Muriana 1991]; pyridoxal 5'-phosphate (a pyridoxal 5'-phosphate protein) [Muriana 1991]
Inhibitors (-) in Haloferax mediterranei: KCl (1.3 M) [Muriana 1991]; NaCl (1.3 M) [Muriana 1991]
Specific activity in Haloferax mediterranei: 1.53 µmol/min/mg (purified enzyme) [Muriana 1991]
Subunits in Haloferax mediterranei: dimer (2 * 32500, SDS-PAGE) [Muriana 1991]
Molecular weight in Haloferax mediterranei: 32500 Da (2 * 32500, SDS-PAGE) [Muriana 1991]; 64200-68200 Da (gel filtration, PAGE, diffusion and sedimentation equilibrium) [Muriana 1991]
pH optimum in Haloferax mediterranei: 7.8 (assay at) [Muriana 1994]; 7.6-7.9 [Muriana 1991]
Temperature optimum in Haloferax mediterranei: 25 °C (assay at) [Muriana 1994]; 55 °C (0.7 M KCl) [Muriana 1994]; 65 °C (1.6-3.4 M KCl) [Muriana 1994]; 65 °C (3.5 M KCl) [Muriana 1991]
Temperature range in Haloferax mediterranei: 40-80 °C (40°C: about 40% of activity maximum, 80°C: about 65% of activity maximum) [Muriana 1994]
Thermal stability in Haloferax mediterranei: 2-oxoglutarate protects against thermal inactivation [Muriana 1994]; 50 °C (under physiological or nearly physiological conditions, 3.5 M KCl, pH 7.8, stable for several h) [Muriana 1994]; thermal denaturation is not reversible, denaturation temperature of holoenzyme is 78.5°C [Muriana 1991]; 78.5 °C (denaturation) [Muriana 1991]
Stability in Haloferax mediterranei: 2-oxoglutarate stabilizes against thermal inactivation [Muriana 1994]; inactivation at 1.3 M NaCl and KCl [Muriana 1991]
Renaturation in Haloferax mediterranei: reconstitution of holoenzyme after purification of apoenzyme with pyridoxal 5'-phosphate [Muriana 1994]; thermal denaturation is not reversible [Muriana 1994, Muriana 1991]
Reaction and mechanism in Lupinus angustifolius: L-aspartate + 2-oxoglutarate = oxaloacetate + L-glutamate (bi bi ping pong reaction kinetic) [Reynolds 1981]
Natural substrates and products in Lupinus angustifolius: L-aspartate + 2-oxoglutarate -> oxaloacetate + L-glutamate [Reynolds 1981]
Substrates and products in Lupinus angustifolius: L-aspartate + 2-oxoglutarate <=> oxaloacetate + L-glutamate (absolute specificity for aspartate and 2-oxoglutarate and for glutamate and oxaloacetate) [Reynolds 1981]
Inhibitors (-) in Lupinus angustifolius: 2-oxoglutarate (product and substrate inhibition) [Reynolds 1981]; L-glutamate (product inhibition, noncompetitive to 2-oxoglutarate and competitive against aspartate) [Reynolds 1981]; oxaloacetate (isozymes AAT-P1 and AAT-P2; substrate inhibition) [Reynolds 1981]
KM in Lupinus angustifolius: 0.02 mM for oxaloacetate (isozyme AAT-P2, pH 7.6, 25°C) [Reynolds 1981]; 0.1 mM for oxaloacetate (isozyme AAT-P1, pH 7.6, 25°C) [Reynolds 1981]; 0.2 mM for 2-oxoglutarate (isozyme AAT-P2, pH 7.6, 25°C) [Reynolds 1981]; 0.26 mM for 2-oxoglutarate (isozyme AAT-P1, pH 7.6, 25°C) [Reynolds 1981]; 2.2 mM for L-aspartate (isozyme AAT-P1, pH 7.6, 25°C) [Reynolds 1981]; 2.6 mM for L-aspartate (isozyme AAT-P2, pH 7.6, 25°C) [Reynolds 1981]; 12 mM for L-glutamate (isozyme AAT-P2, pH 7.6, 25°C) [Reynolds 1981]; 22 mM for L-glutamate (isozyme AAT-P1, pH 7.6, 25°C) [Reynolds 1981]
Specific activity in Lupinus angustifolius: 105 µmol/min/mg (partially purified enzyme) [Reynolds 1981]
Localisation in Lupinus angustifolius: cytosol [Reynolds 1981]
Source tissue in Lupinus angustifolius: root nodule [Reynolds 1981]
Subunits in Lupinus angustifolius: dimer (AAT-P2 und AAT-P2) [Reynolds 1981]
Molecular weight in Lupinus angustifolius: 96000 Da (isozyme AAT-P2, gel filtration) [Reynolds 1981]; 105000 Da (gel filtration, isozyme AAT-P2) [Reynolds 1981]
pH optimum in Lupinus angustifolius: 7-9.5 [Reynolds 1981]; 8-8.9 [Reynolds 1981]
Stability in Lupinus angustifolius: complete loss of activity after freezing and thawing [Reynolds 1981]
Purification in Lupinus angustifolius: isoenzymes: AAT-P1 and AAT-P2, partial [Reynolds 1981]
Natural substrates and products in Medicago sativa: L-aspartate + 2-oxoglutarate -> oxaloacetate + L-glutamate (key enzyme in assimilation of C and N compounds) [Griffith 1989]
Substrates and products in Medicago sativa: L-aspartate + 2-oxoglutarate -> oxaloacetate + L-glutamate [Griffith 1989]
KM in Medicago sativa: 0.027 mM for oxaloacetate (isozyme AAT-2, including forms 2a, 2b and 2c, pH 8.0) [Griffith 1989]; 0.031 mM for oxaloacetate (isozyme AAT-1, pH 8.0) [Griffith 1989]; 0.39 mM for 2-oxoglutarate (isozyme AAT-2, including forms 2a, 2b and 2c, pH 8.0) [Griffith 1989]; 0.55 mM for 2-oxoglutarate (isozyme AAT-1, pH 8.0) [Griffith 1989]; 1.2 mM for L-aspartate (isozyme AAT-1, pH 8.0) [Griffith 1989]; 1.5 mM for L-aspartate (isozyme AAT-2, including forms 2a, 2b and 2c, pH 8.0) [Griffith 1989]; 18.5 mM for L-glutamate (isozyme AAT-1, pH 8.0) [Griffith 1989]; 19.4 mM for L-glutamate (isozyme AAT-2, including forms 2a, 2b and 2c, pH 8.0) [Griffith 1989]
Specific activity in Medicago sativa: 130 µmol/min/mg (purified cytosolic isozyme AAT-2 form 2a) [Griffith 1989]; 140 µmol/min/mg (purified cytosolic isozyme AAT-2 form 2c) [Griffith 1989]; 240 µmol/min/mg (purified cytosolic isozyme AAT-2 form 2b) [Griffith 1989]
Localisation in Medicago sativa: cytosol (multiple catalytically active forms of the cytosolic enzyme) [Griffith 1989]
Source tissue in Medicago sativa: leaf (low activity) [Griffith 1989]; root (low activity) [Griffith 1989]; root nodule [Griffith 1989]; stem (low activity) [Griffith 1989]
Subunits in Medicago sativa: dimer (2 * 40000, isozymes AAT-2a, 2b and 3c, SDS-PAGE) [Griffith 1989]
Molecular weight in Medicago sativa: 40000 Da (2 * 40000, isozymes AAT-2a, 2b and 3c, SDS-PAGE) [Griffith 1989]; 80000 Da (isozymes AAT-2a, 2b and 2c, gel filtration) [Griffith 1989]
pH optimum in Medicago sativa: 8 (isoenzyme AAT-1, isoenzyme AAT-2) [Griffith 1989]
Purification in Medicago sativa: cytosolic isozyme: multiple forms AAT-2a, AAT-2b, AAT-2c [Griffith 1989]
Reaction and mechanism in Trichomonas vaginalis: L-aspartate + 2-oxoglutarate = oxaloacetate + L-glutamate (bi bi ping pong reaction kinetic) [Lowe 1985]
Natural substrates and products in Trichomonas vaginalis: L-aspartate + 2-oxoglutarate -> oxaloacetate + L-glutamate [Lowe 1985]
Substrates and products in Trichomonas vaginalis: L-alanine + 2-oxoglutarate -> pyruvate + L-glutamate [Lowe 1985]; L-aspartate + 2-oxoglutarate <=> oxaloacetate + L-glutamate [Lowe 1985]; L-phenylalanine + 2-oxoglutarate -> 2-oxo-3-phenylpropionic acid + L-glutamate (product: i.e. phenylpyruvate) [Lowe 1985]; L-tryptophan + 2-oxoglutarate -> 3-indole-2-oxopropionic acid + L-glutamate [Lowe 1985]; L-tyrosine + 2-oxoglutarate -> 3-(4-hydroxyphenyl)-2-oxopropionic acid + L-glutamate (product: i.e. 4-hydroxyphenylpyruvate) [Lowe 1985]; substrate specificity [Lowe 1985]; no activity with L-cysteine, L-isoleucine, L-leucine, L-valine, L-glutamine, glycine, L-ornithine, L-lysine, L-arginine [Lowe 1985]
Inhibitors (-) in Trichomonas vaginalis: 2-oxoglutarate (substrate inhibition at high concentration) [Lowe 1985]; adipate (no inhibition) [Lowe 1985]; L-glutamate (competitive) [Lowe 1985]
Ki in Trichomonas vaginalis: 2.8 mM for L-glutamate (30°C, competitive versus L-aspartate) [Lowe 1985]; 6.8 mM for L-glutamate (30°C, competitive versus 2-oxoglutrate) [Lowe 1985]; 30 mM for 2-oxoglutarate (30°C, substrate inhibition) [Lowe 1985]
KM in Trichomonas vaginalis: 0.062 mM for 2-oxoglutarate (30°C) [Lowe 1985]; 0.96 mM for L-aspartate (30°C) [Lowe 1985]
Specific activity in Trichomonas vaginalis: 172 µmol/min/mg (purified enzyme) [Lowe 1985]
Subunits in Trichomonas vaginalis: dimer (2 * 44000, mitochondria, SDS-PAGE) [Lowe 1985]
Molecular weight in Trichomonas vaginalis: 44000 Da (2 * 44000, mitochondria, SDS-PAGE) [Lowe 1985]; 100000 Da (gel filtration) [Lowe 1985]
Purification in Trichomonas vaginalis: 200-1000fold, copurification with the aromatic amino acid aminotransferase 2.6.1.57 [Lowe 1985]
Natural substrates and products in Bos taurus: L-aspartate + 2-oxoglutarate -> oxaloacetate + L-glutamate [Krista 1973, Capasso 1979]
Cofactors in Bos taurus: pyridoxal 5'-phosphate [Krista 1973]; pyridoxal 5'-phosphate (a pyridoxal 5'-phosphate protein) [Capasso 1979]
Inhibitors (-) in Bos taurus: 2-oxoglutarate (1-3 mM, at pH 6.0, not at pH 8.0) [Krista 1973]; no inhibition by 4-aminobutyric acid [Krista 1973]
KM in Bos taurus: 0.17 mM for 2-oxoglutarate (pH 7.4, 25°C) [Krista 1973]; 2 mM for L-aspartate (pH 7.4, 25°C) [Krista 1973]
Specific activity in Bos taurus: 136 µmol/min/mg (partially purified enzyme) [Krista 1973]
Localisation in Bos taurus: cytosol (multiple catalytically active forms of the cytosolic enzyme) [Krista 1973]; cytosol [Capasso 1979]; mitochondrion [Capasso 1979]
Source tissue in Bos taurus: brain [Krista 1973]; heart [Capasso 1979]
Subunits in Bos taurus: dimer (2 * 46500, SDS-PAGE) [Capasso 1979]
Molecular weight in Bos taurus: 90000 Da (analytical ultracentrifugation) [Krista 1973]; 103000 Da (gel filtration) [Krista 1973]; 46500 Da (2 * 46500, SDS-PAGE) [Capasso 1979]
pH optimum in Bos taurus: 8-8.9 [Krista 1973]
Temperature optimum in Bos taurus: 25 °C (assay at) [Krista 1973]
Crystal structure in Bos taurus: vapour diffusion method, 10 mM NaOH-glycine, pH 9.1, polyethylene glycol 4000 18% w/v, 1 week, X-ray analysis [Capasso 1979]
Purification in Bos taurus: 380fold [Krista 1973]
Substrates and products in Spirodela polyrhiza: L-aspartate + 2-oxoglutarate <=> oxaloacetate + L-glutamate [Rakhmanova 2006b]
KM in Spirodela polyrhiza: 0.43 mM for L-aspartate (cytoplasmic enzyme, in 0.05 M potassium phosphate buffer (pH 7.5) containing 0.9 mM L-aspartate, 2.7 mM 2-oxoglutarate, 0.1 mM NADH, and 1 U/ml malate dehydrogenase) [Rakhmanova 2006b]; 0.5 mM for L-glutamate (cytoplasmic enzyme, in 0.05 M potassium phosphate buffer (pH 7.5) containing 0.9 mM L-aspartate, 2.7 mM 2-oxoglutarate, 0.1 mM NADH, and 1 U/ml malate dehydrogenase) [Rakhmanova 2006b]; 0.58 mM for L-glutamate (mitochondrial enzyme, in 0.05 M potassium phosphate buffer (pH 7.5) containing 1.6 mM L-aspartate, 4 mM 2-oxoglutarate, 0.1 mM NADH, and 1 U/ml malate dehydrogenase) [Rakhmanova 2006b]; 0.78 mM for L-aspartate (mitochondrial enzyme, in 0.05 M potassium phosphate buffer (pH 7.5) containing 1.6 mM L-aspartate, 4 mM 2-oxoglutarate, 0.1 mM NADH, and 1 U/ml malate dehydrogenase) [Rakhmanova 2006b]; 1.33 mM for 2-oxoglutarate (cytoplasmic enzyme, in 0.05 M potassium phosphate buffer (pH 7.5) containing 0.9 mM L-aspartate, 2.7 mM 2-oxoglutarate, 0.1 mM NADH, and 1 U/ml malate dehydrogenase) [Rakhmanova 2006b]; 1.95 mM for 2-oxoglutarate (mitochondrial enzyme, in 0.05 M potassium phosphate buffer (pH 7.5) containing 1.6 mM L-aspartate, 4 mM 2-oxoglutarate, 0.1 mM NADH, and 1 U/ml malate dehydrogenase) [Rakhmanova 2006b]; 2.04 mM for oxaloacetate (mitochondrial enzyme, in 0.05 M potassium phosphate buffer (pH 7.5) containing 1.6 mM L-aspartate, 4 mM 2-oxoglutarate, 0.1 mM NADH, and 1 U/ml malate dehydrogenase) [Rakhmanova 2006b]; 2.45 mM for oxaloacetate (cytoplasmic enzyme, in 0.05 M potassium phosphate buffer (pH 7.5) containing 0.9 mM L-aspartate, 2.7 mM 2-oxoglutarate, 0.1 mM NADH, and 1 U/ml malate dehydrogenase) [Rakhmanova 2006b]
Specific activity in Spirodela polyrhiza: 0.015 µmol/min/mg (homogenate, mitochondrial enzyme) [Rakhmanova 2006b]; 0.04 µmol/min/mg (homogenate, cytoplasmic enzyme) [Rakhmanova 2006b]; 0.459 µmol/min/mg (after 30fold purification, mitochondrial enzyme) [Rakhmanova 2006b]; 1.41 µmol/min/mg (after 35fold purification, cytoplasmic enzyme) [Rakhmanova 2006b]
Localisation in Spirodela polyrhiza: chloroplast (24% activity is localized in chloroplasts) [Rakhmanova 2006b]; cytoplasm (73% of total cellular content is localized in the cytoplasm) [Rakhmanova 2006b]; mitochondrion (2.8% activity is localized in mitochondria) [Rakhmanova 2006b]
Source tissue in Spirodela polyrhiza: thallus [Rakhmanova 2006b]
Storage in Spirodela polyrhiza: 0-4°C, 50% glycerol, 1 day, remains active, (cytoplasmic enzyme) [Rakhmanova 2006b]; 0-4°C, 50% glycerol, 3-5 h, remains active, (mitochondrial enzyme) [Rakhmanova 2006b]
Purification in Spirodela polyrhiza: Sephadex G-25 gel filtration and DEAE-Toyopearl column chromatography [Rakhmanova 2006b]
Natural substrates and products in Eleusine coracana: L-aspartate + 2-oxoglutarate -> oxaloacetate + L-glutamate (function in C4 acid pathway) [Taniguchi 1990]
Substrates and products in Eleusine coracana: L-aspartate + 2-oxoglutarate <=> oxaloacetate + L-glutamate [Taniguchi 1990]
KM in Eleusine coracana: 0.2 mM for 2-oxoglutarate (isozyme AspAT-3, 25°C, pH 8.0) [Taniguchi 1990]; 0.2 mM for oxaloacetate (isozyme AspAT-1, 25°C, pH 8.0) [Taniguchi 1990]; 0.23 mM for 2-oxoglutarate (isozyme AspAT-1, 25°C, pH 8.0) [Taniguchi 1990]; 0.32 mM for oxaloacetate (isozyme AspAT-3, 25°C, pH 8.0) [Taniguchi 1990]; 1.7 mM for L-aspartate (isozyme AspAT-3, 25°C, pH 8.0) [Taniguchi 1990]; 7.5 mM for L-aspartate (isozyme AspAT-1, 25°C, pH 8.0) [Taniguchi 1990]; 12.2 mM for L-glutamate (isozyme AspAT-3, 25°C, pH 8.0) [Taniguchi 1990]; 17.4 mM for L-glutamate (isozyme AspAT-1, 25°C, pH 8.0) [Taniguchi 1990]
Specific activity in Eleusine coracana: 105 µmol/min/mg (purified enzyme) [Taniguchi 1990]
Source tissue in Eleusine coracana: bundle sheath (AspAT-3) [Taniguchi 1990]; leaf [Taniguchi 1990]; mesophyll (AspAT-1) [Taniguchi 1990]
Subunits in Eleusine coracana: dimer (2 * 40000, SDS-PAGE) [Taniguchi 1990]
Molecular weight in Eleusine coracana: 40000 Da (2 * 40000, SDS-PAGE) [Taniguchi 1990]; 80000 Da (gel filtration) [Taniguchi 1990]
pH optimum in Eleusine coracana: 8 (formation of glutamate) [Taniguchi 1990]; 8.5 (L-aspartate formation) [Taniguchi 1990]
Temperature optimum in Eleusine coracana: 25 °C (assay at) [Taniguchi 1990]
Purification in Eleusine coracana: isoenzymes: AspAT-1, AspAT-2, AspAT-3 [Taniguchi 1990]
Natural substrates and products in Cupriavidus necator: L-aspartate + 2-oxoglutarate -> oxaloacetate + L-glutamate [Andreessen 2017]
Substrates and products in Cupriavidus necator: 3-aminopropanesulfonate + 2-oxoglutarate -> ? (3-aminopropanesulfonate = homotaurine, lower activity compared to L-cysteate) [Mayer 2012]; L-cysteate + 2-oxoglutarate -> 3-sulfopyruvate + L-glutamate (L-cysteate = (R)-cysteate) [Mayer 2012]; L-cysteate + oxaloacetate -> ? [Mayer 2012]; L-cysteate + pyruvate -> ? [Mayer 2012]; L-cysteine + 2-oxoglutarate -> 3-mercaptopyruvate + L-glutamate [Andreessen 2017]
Cofactors in Cupriavidus necator: pyridoxal 5'-phosphate [Andreessen 2017]
Subunits in Cupriavidus necator: x * 40000, SDS-PAGE [Andreessen 2017]; x * 43200, calculated from amino acid sequence [Andreessen 2017]
Molecular weight in Cupriavidus necator: 43000 Da (SDS-PAGE) [Mayer 2012]
pI in Cupriavidus necator: 6.2 (calculated from amino acid sequence) [Andreessen 2017]
Storage in Cupriavidus necator: enriched enzyme is stable and can be stored at 4°C or -20°C for many weeks [Mayer 2012]
Cloning in Cupriavidus necator: expressed in Escherichia coli BL21(DE3) cells [Andreessen 2017]
Purification in Cupriavidus necator: by anion-exchange chromatography [Mayer 2012]; His SpinTrap column chromatography [Andreessen 2017]
Substrates and products in Bubalus bubalis: L-aspartate + 2-oxoglutarate -> oxaloacetate + L-glutamate [Nadeem 2011]
KM in Bubalus bubalis: 1.4 mM for 2-oxoglutarate (pH 7.5, 35°C) [Nadeem 2011]; 4.6 mM for L-aspartate (pH 7.5, 35°C) [Nadeem 2011]
kcat in Bubalus bubalis: 352 s-1 for L-aspartate (pH 7.5, 35°C) [Nadeem 2011]
kcat/KM in Bubalus bubalis: 76.5 mM-1 s-1 for L-aspartate (pH 7.5, 35°C) [Nadeem 2011]; 251.4 mM-1 s-1 for 2-oxoglutarate (pH 7.5, 35°C) [Nadeem 2011]
Localisation in Bubalus bubalis: cytosol [Nadeem 2011]
Source tissue in Bubalus bubalis: heart [Nadeem 2011]
Molecular weight in Bubalus bubalis: 40000 Da (SDS-PAGE) [Nadeem 2011]; 46410 Da (deduced from cDNA) [Nadeem 2011]
pH optimum in Bubalus bubalis: 8 (highest activity) [Nadeem 2011]
pH range in Bubalus bubalis: 5 (40% of maximal activity) [Nadeem 2011]; 10 (40% of maximal activity) [Nadeem 2011]
Temperature optimum in Bubalus bubalis: 40 °C (highest activity) [Nadeem 2011]
Temperature range in Bubalus bubalis: 15 °C (30% activity) [Nadeem 2011]; 60 °C (30% activity) [Nadeem 2011]
Thermal stability in Bubalus bubalis: 75 °C (no significant decrease in the enzyme activity even after 30 min of incubation at 75°C) [Nadeem 2011]
Cloning in Bubalus bubalis: overexpressed in Escherichia coli [Nadeem 2011]
Natural substrates and products in Mycobacterium tuberculosis: L-aspartate + 2-oxoglutarate -> oxaloacetate + L-glutamate [Jansen 2020]
Substrates and products in Mycobacterium tuberculosis: kynurenine + 2-oxoglutarate -> ? [Jansen 2020]
Cofactors in Mycobacterium tuberculosis: pyridoxal 5'-phosphate [Jansen 2020]
KM in Mycobacterium tuberculosis: 2.34 mM for L-aspartate (at pH 7.4 and 37°C) [Jansen 2020]; 29.4 mM for kynurenine (at pH 7.4 and 37°C) [Jansen 2020]
kcat in Mycobacterium tuberculosis: 136 s-1 for L-aspartate (at pH 7.4 and 37°C) [Jansen 2020]; 198 s-1 for kynurenine (at pH 7.4 and 37°C) [Jansen 2020]
kcat/KM in Mycobacterium tuberculosis: 6.73 mM-1 s-1 for kynurenine (at pH 7.4 and 37°C) [Jansen 2020]; 58.3 mM-1 s-1 for L-aspartate (at pH 7.4 and 37°C) [Jansen 2020]
Function in Mycobacterium tuberculosis: malfunction (enzyme deficiency leads to virulence attenuation in macrophages and mice) [Jansen 2020]; physiological function (the enzyme is essential for virulence in macrophages and mice) [Jansen 2020]
Subunits in Mycobacterium tuberculosis: x * 42035, calculated [Saroj 2014]
Molecular weight in Mycobacterium tuberculosis: 42035 Da [Saroj 2014]
Crystal structure in Mycobacterium tuberculosis: to 2.5 A resolution, space group P212121, with unit-cell parameters a = 93.27, b = 98.19, c = 198.70 A [Saroj 2014]
Cloning in Mycobacterium tuberculosis: expression in Mycobacterium smegmatis [Saroj 2014]
Substrates and products in Corynebacterium glutamicum: L-aspartate + 2-oxoglutarate -> oxaloacetate + L-glutamate [Son 2016]
Cofactors in Corynebacterium glutamicum: pyridoxal 5'-phosphate (tight binding to the enzyme, enzyme exhibits catalytic activity without the addition of pyridoxal phosphate to the reaction mixture. The pyridoxal ring is stabilized by the hydrogen bonds with residues Tyr142, Asn191, Asp220, Tyr223, and Lys259) [Son 2016]
Function in Corynebacterium glutamicum: physiological function (native AAT is both necessary and sufficient for cell growth and L-lysine production. Deletion of aspB leads to decreased dry cell weight. Expression of Escherichia coli aspartate ammonia-lyase gene in AspB-deleted strain is beneficial to increase the L-lysine production, but overexpression of the native AspB gene in the original strain does not much increase the l-lysine production) [Xu 2015a]
Variants in Corynebacterium glutamicum: D220A (mutation in pyridoxal phosphate-binding residue, almost complete loss of activity) [Son 2016]; K259A (mutation in pyridoxal phosphate-binding residue, almost complete loss of activity) [Son 2016]; K41A (mutation in substrate-binding residue, about 60% of wild-type activity) [Son 2016]; N191A (mutation in pyridoxal phosphate-binding residue, almost complete loss of activity) [Son 2016]; R144A (mutation in substrate-binding residue, about 25% of wild-type activity) [Son 2016]; R394A (mutation in substrate-binding residue, almost complete loss of activity) [Son 2016]; R39A (mutation in substrate-binding residue, almost complete loss of activity) [Son 2016]; S103A (mutation in pyridoxal phosphate-binding residue, about 70% of wild-type activity) [Son 2016]; S104A (mutation in pyridoxal phosphate-binding residue, about 70% of wild-type activity) [Son 2016]; S258A (mutation in pyridoxal phosphate-binding residue, about 80% of wild-type activity) [Son 2016]; Y142A (mutation in pyridoxal phosphate-binding residue, almost complete loss of activity) [Son 2016]; Y223A (mutation in pyridoxal phosphate-binding residue, almost complete loss of activity) [Son 2016]; Y73A (almost complete loss of activity) [Son 2016]
Crystal structure in Corynebacterium glutamicum: in complex with pyridoxal phosphate and a citrate molecule, to 2.0 A resolution [Son 2016]
Natural substrates and products in dolphin: L-aspartate + 2-oxoglutarate -> oxaloacetate + L-glutamate (role in energy metabolism of diving animals) [Owen 1974]
Substrates and products in dolphin: L-aspartate + 2-oxoglutarate <=> oxaloacetate + L-glutamate [Owen 1974]; L-glutamate + 2-oxoglutarate -> 2-oxoglutarate + L-glutamate (L-glutamate is best amino acid donor) [Owen 1974]; L-phenylalanine + 2-oxoglutarate => 2-oxo-3-phenylpropionic acid + L-glutamate [Owen 1974]; L-tyrosine + 2-oxoglutarate => 3-(4-hydroxyphenyl)-2-oxopropionic acid + L-glutamate [Owen 1974]
Inhibitors (-) in dolphin: 2-oxoglutarate (oxoglutarate production; substrate inhibition at high concentration) [Owen 1974]; L-glutamate (forward reaction, substrate L-aspartate) [Owen 1974]; malate (isozymes Asp-DEAE-1 and Asp-DEAE-2) [Owen 1974]; oxaloacetate (substrate inhibition) [Owen 1974]; succinate (forward reaction) [Owen 1974]
Specific activity in dolphin: 100 µmol/min/mg (purified cytosolic isozyme) [Owen 1974]; 228 µmol/min/mg (purified mitochondrial isozyme) [Owen 1974]
Localisation in dolphin: cytosol (cytosolic isoenzyme) [Owen 1974]; mitochondrion (mitochondrial isoenzyme) [Owen 1974]
Source tissue in dolphin: muscle [Owen 1974]
pH optimum in dolphin: 6.3-7.3 (mitochondrial enzyme) [Owen 1974]; 7.3-8.3 (cytosolic enzyme) [Owen 1974]
pH range in dolphin: 6.8-8.3 (pH 6.8: 76% of activity maximum, pH 7.3-8.3: activity maximum, supernatant enzyme) [Owen 1974]
Purification in dolphin: cytosolic and mitochondrial isozymes [Owen 1974]

Enzyme: EC 2.6.1.1: aspartate transaminase.
Protein in Geobacillus sp. MAS1: A0A6F8T0V6 [Gharib 2020]
Names used in Geobacillus sp. MAS1: aspartate aminotransferase [Gharib 2020]; AST [Gharib 2020]
Protein in Methanococcus aeolicus: studied in [Xing 1974]
Names used in Methanococcus aeolicus: aspartate aminotransferase [Xing 1974]; AspAT [Xing 1974]
Protein in Haloferax mediterranei: studied in [Muriana 1994, Muriana 1991]
Names used in Haloferax mediterranei: AspAT [Muriana 1994]
Protein in Lupinus angustifolius: 2 cytosolic isozymes: AAT-P1 and AAT-P2; cv. Uniharvest [Reynolds 1981]
Protein in Medicago sativa: 2 cytosolic isozymes: AAT-1 and AAT-2, the latter has the 3 forms AAT-2a, AAT-2b, AAT-2c [Griffith 1989]
Protein in Trichomonas vaginalis: Bushby strain [Lowe 1985]
Protein in Bos taurus: studied in [Krista 1973]; ox [Capasso 1979]
Protein in Spirodela polyrhiza: studied in [Rakhmanova 2006b]
Names used in Spirodela polyrhiza: AAT [Rakhmanova 2006b]; aspartate aminotransferase [Rakhmanova 2006b]
Protein in Eleusine coracana: isoenzymes: AspAT-1, AspAT-2, AspAT-3 [Taniguchi 1990]
Protein in Cupriavidus necator: studied in [Mayer 2012, Andreessen 2017]
Names used in Cupriavidus necator: aoa/coa [Mayer 2012]; aspartate/(R)-cysteate:2-oxoglutarate aminotransferase [Mayer 2012]; AAT [Andreessen 2017]; aspartate aminotransferase [Andreessen 2017]; aspC [Andreessen 2017]
Protein in Bubalus bubalis: studied in [Nadeem 2011]
Names used in Bubalus bubalis: aspartate aminotransferase [Nadeem 2011]; AST-Bb [Nadeem 2011]
Protein in Mycobacterium tuberculosis: aspB (P96847) [Saroj 2014]; Rv3722c (O69689) [Jansen 2020]
Names used in Mycobacterium tuberculosis: aspB [Saroj 2014]; aspartate aminotransferase [Jansen 2020]; AspAT [Jansen 2020]; Rv3722c [Jansen 2020]
Protein in Corynebacterium glutamicum: studied in [Xu 2015a]; Cgl0240 (Q8NTR2) [Son 2016]
Names used in Corynebacterium glutamicum: aspB [Xu 2015a]; Cgl0240 [Son 2016]
Protein in dolphin: cytosolic and mitochondrial isozyme [Owen 1974]

References:
[Xing 1974] Xing, R.; Whitman, W.B. Characterization of amino acid aminotransferases of Methanococcus aeolicus (1974), J. Bacteriol., 174, 541-548.
[Owen 1974] Owen, T.G.; Hochachka, P.W. Purification and properties of dolphin muscle aspartate and alanine transaminases and thier possible roles in the energy metabolism of diving mammals (1974), Biochem. J., 143, 541-553.
[Lowe 1985] Lowe, P.N.; Rowe, A.F. Aspartate: 2-oxoglutarate aminotransferase from trichomonas vaginalis. Identity of aspartate aminotransferase and aromatic amino acid aminotransferase (1985), Biochem. J., 232, 689-695.
[Muriana 1994] Muriana, F.J.G.; Alvarez-Ossorio, M.C.; Relimpio, A.M. Further thermal characterization of an aspartate aminotransferase from a halophilic organism (1994), Biochem. J., 298, 465-470.
[Krista 1973] Krista, M.L.; Fonda, M.L. Beef brain cytoplasmic aspartate aminotransferase. Purification, kinetics, and physical properties (1973), Biochim. Biophys. Acta, 309, 83-96.
[Capasso 1979] Capasso, S.; Garzillo, A.M.; Marino, G.; Mazzarella, L.; Pucci, P.; Sannia, G. Mitochondrial bovine aspartate aminotransferase. Preliminary sequence and crystallographic data (1979), FEBS Lett., 101, 351-354.
[Taniguchi 1990] Taniguchi, M.; Sugiyama, T. Aspartate aminotransferase from Eleusine coracana, a C4 plant: purification, characterization, and preparation of antibody (1990), Arch. Biochem. Biophys., 282, 427-432.
[Griffith 1989] Griffith, S.M.; Vance, C.P. Aspartate aminotransferase in alfalfa root nodules. I. Purification and partial characterization (1989), Plant Physiol., 90, 1622-1629.
[Muriana 1991] Muriana, F.J.G.; Alvarez-Ossorio, M.C.; Relimpio, A. Purification and characterization of aspartate aminotransferase from the halophile archaebacterium Haloferax mediterranei (1991), Biochem. J., 278, 149-154.
[Reynolds 1981] Reynolds, P.H.S.; Boland, M.J.; Farnden, K.J.F. Enzymes of nitrogen metabolism in legume nodules: partial purification and properties of the aspartate aminotransferases from lupine nodules (1981), Arch. Biochem. Biophys., 209, 524-533.
[Rakhmanova 2006b] Rakhmanova, T.I.; Popova, T.N.; Semenikhina, A.V. Subcellular localization, purification, and some catalytic properties of aspartate aminotransferase from Spirodela polyrhiza (2006), Biol. Bull., 33, 347-352.
[Mayer 2012] Mayer, J.; Denger, K.; Hollemeyer, K.; Schleheck, D.; Cook, A.M. (R)-Cysteate-nitrogen assimilation by Cupriavidus necator H16 with excretion of 3-sulfolactate: a patchwork pathway (2012), Arch. Microbiol., 194, 949-957.
[Nadeem 2011] Nadeem, M.; Rashid, N.; Iqbal, M.; Gardner, Q.; Akhtar, M. First cloning and characterization of aspartate aminotransferase from river buffalo (Bubalus bubalis) (2011), Biologia, 66, 1202-1210.
[Saroj 2014] Saroj, D.; Singh, K.; Anant, A.; Biswal, B. Overexpression, purification, crystallization and structure determination of AspB, a putative aspartate aminotransferase from Mycobacterium tuberculosis (2014), Acta Crystallogr. Sect. F, 70, 928-932.
[Xu 2015a] Xu, J.; Zhang, J.; Guo, Y.; Zhang, W. Genetically modifying aspartate aminotransferase and aspartate ammonia-lyase affects metabolite accumulation in L-lysine producing strain derived from Corynebacterium glutamicum ATCC13032 (2015), J. Mol. Catal. B, 113, 82-89.
[Son 2016] Son, H.; Kim, K. Structural insights into a novel class of aspartate aminotransferase from Corynebacterium glutamicum (2016), PLoS ONE, 11, e0158402.
[Andreessen 2017] Andreessen, C.; Gerlt, V.; Steinbuechel, A. Conversion of cysteine to 3-mercaptopyruvic acid by bacterial aminotransferases (2017), Enzyme Microb. Technol., 99, 38-48 .
[Jansen 2020] Jansen, R.S.; Mandyoli, L.; Hughes, R.; Wakabayashi, S.; Pinkham, J.T.; Selbach, B.; Guinn, K.M.; Rubin, E.J.; Sacchettini, J.C.; Rhee, K.Y. Aspartate aminotransferase Rv3722c governs aspartate-dependent nitrogen metabolism in Mycobacterium tuberculosis (2020), Nat. Commun., 11, 1960 .
[Gharib 2020] Gharib, G.; Chohan, S.; Rashid, N.; Akhtar, M. Heterologous gene expression and characterization of recombinant aspartate aminotransferase from Geobacillus thermopakistaniensis (2020), Protein Expr. Purif., 175, 105709 .